Pathway: L-valine biosynthesis
Organism: Polynucleobacter asymbioticus (strain DSM 18221 / CIP 109841 / QLW-P1DMWA-1) (Polynucleobacter necessarius subsp. asymbioticus)

Class: Amino-acid biosynthesis

Sub-pathway: L-valine from pyruvate
Step 2 of 4: Ketol-acid reductoisomerase (NADP(+)), gene ilvC (Pnuc_1061), UniProt A4SXR3, EC 1.1.1.86
  (2R)-2,3-dihydroxy-3-methylbutanoate + NADP(+) = (2S)-2-acetolactate + NADPH + H(+) [RHEA:22068]
  (2R,3R)-2,3-dihydroxy-3-methylpentanoate + NADP(+) = (S)-2-ethyl-2-hydroxy-3-oxobutanoate + NADPH + H(+) [RHEA:13493]
  Cofactors: Mg(2+)
  Function: Involved in the biosynthesis of branched-chain amino acids (BCAA). Catalyzes an alkyl-migration followed by a ketol-acid reduction of (S)-2-acetolactate (S2AL) to yield (R)-2,3-dihydroxy-isovalerate. In the isomerase reaction, S2AL is rearranged via a Mg-dependent methyl migration to produce 3-hydroxy-3-methyl-2-ketobutyrate (HMKB). In the reductase reaction, this 2-ketoacid undergoes a metal-dependent reduction by NADPH to yield (R)-2,3-dihydroxy-isovalerate.
  Evidence for the pathway: by sequence model
Step 3 of 4: Dihydroxy-acid dehydratase, gene ilvD (Pnuc_0680), UniProt A4SWN4, EC 4.2.1.9
  (2R)-2,3-dihydroxy-3-methylbutanoate => 3-methyl-2-oxobutanoate + H2O [RHEA:24809]
  (2R,3R)-2,3-dihydroxy-3-methylpentanoate => (S)-3-methyl-2-oxopentanoate + H2O [RHEA:27694]
  Cofactors: [2Fe-2S] cluster, Mg(2+)
  Evidence for the pathway: by sequence model
